Class: nuclear hormone receptor

Members:
- Farnesoid X receptor: NR1H4 (nuclear receptor subfamily 1 group H member 4)
- Farnesoid X receptor-β: NR1H5P (nuclear receptor subfamily 1 group H member 5, pseudogene)
- Liver X receptor-α: NR1H3 (nuclear receptor subfamily 1 group H member 3)
- Liver X receptor-β: NR1H2 (nuclear receptor subfamily 1 group H member 2)

Target family: 1H. Liver X receptor-like receptors